Oxytocin-neurophysin 1 (gene OXT, UniProt P01178, HMDBP01829, locus 20p13); also called Neurophysin 1, OT-NPI, Ocytocin, Oxytocin

Organism: Homo sapiens
Type: enzyme
Location: Secreted
General function: Involved in neurohypophyseal hormone activity
Specific function: Oxytocin causes contraction of the smooth muscle of the uterus and of the mammary gland
Domains: Hormone_5 (PF00184)

Associated metabolites
Oxytocin

Gene Ontology
Component: extracellular region
Function: binding; hormone activity; neuropeptide hormone activity; neurohypophyseal hormone activity; receptor binding; protein binding

References
PMID 15489334, PMID 11780052, PMID 2991279, PMID 3768139, PMID 4065330, PMID 6574452, PMID 2249637, PMID 7262323, PMID 13591312